# MEGF11
Organism: Homo sapiens
Identifier: A6BM72
Protein name: Multiple epidermal growth factor-like domains protein 11

Regulation collected from pathway and interaction resources:
CREB1 (Cyclic AMP-responsive element-binding protein 1) activates MEGF11 [SPIKE; PMID 20864035]
FOXP3 (Forkhead box protein P3) regulates transcription of MEGF11 [HTRIdb; PMID 20554955]
STAT6 (Signal transducer and activator of transcription 6) regulates transcription of MEGF11 [PAZAR; PMID 21828071]
Small molecules without a cited paper, each acts on MEGF11: 3385 [CancerDrugsDB]
Binding partners, no direction known: ATN1 [HPRD, SPIKE; PMID 16713569, 17145710]

Intercellular roles and location: adhesion, cell adhesion, cell surface, extracellular, ligand, plasma membrane, plasma membrane transmembrane, receptor, secreted, transmembrane, transmembrane predicted